Regulog: UxuR - Clostridia-3
Species: Clostridia-3
Database: RegPrecise 3
Biological process: Glucuronate utilization
Regulator family: LacI
Regulator type: Transcription factor
Genomes: Dorea formicigenerans ATCC 27755 (4 genes); Ruminococcus gnavus ATCC 29149 (5 genes); Clostridium bolteae ATCC BAA-613 (5 genes); Bryantella formatexigens DSM 14469 (3 genes); Bacteroides pectinophilus ATCC 43243 (4 genes); Eubacterium eligens ATCC 27750 (4 genes); Roseburia intestinalis L1-82 (5 genes); Clostridiales bacterium 1_7_47_FAA (5 genes)
Most common sites: TTCTGTAAGCGCTTACAAGC, TTTTGTAAGCGCTTACAATT, GCTTGTAAGCGCTTACAGAA, ACGTGTAAGCGCTTACACTA, AAATGTAAGCGTTTACAATA, TAGTGTAAGCGCTTACACGT

Regulated gene orthologs, most conserved first:
- uxaC (Uronate isomerase (EC 5.3.1.12)): 8 of 8 genomes (DORFOR_02949, RUMGNA_00432, CLOBOL_01980, BRYFOR_01976, BACPEC_00411, EUBELI_00905, ROSINTL182_03041, Cbac1_010100002152)
- uxuR (Predicted transcription regulator for glucuronate utilization, LacI family): 8 of 8 genomes (DORFOR_02950, RUMGNA_00428, CLOBOL_01979, BRYFOR_01977, BACPEC_00410, EUBELI_00906, ROSINTL182_03040, Cbac1_010100002147)
- uxaA (Altronate hydrolase (EC 4.2.1.7)): 6 of 8 genomes (DORFOR_02948, RUMGNA_00433, CLOBOL_01978, BACPEC_00406, EUBELI_00908, Cbac1_010100002142)
- uxaB (Altronate oxidoreductase (EC 1.1.1.58)): 5 of 8 genomes (DORFOR_02947, RUMGNA_00434, BACPEC_00407, EUBELI_00907, ROSINTL182_03039)
- uxaB2 (Altronate oxidoreductase (EC 1.1.1.58)): 2 of 8 genomes (CLOBOL_06887, Cbac1_010100028614)
- pfkA (6-phosphofructokinase (EC 2.7.1.11)): 2 of 8 genomes (CLOBOL_01311, Cbac1_010100025807)
- pgl (Polygalacturonase (EC 3.2.1.15)): 1 of 8 genomes (RUMGNA_00427)
- uxuB (D-mannonate oxidoreductase (EC 1.1.1.57)): 1 of 8 genomes (BRYFOR_01978)
- PF02743 (hypothetical protein): 1 of 8 genomes (ROSINTL182_00594)
- ugl (Unsaturated glucuronyl hydrolase (EC 3.2.1.-): 1 of 8 genomes (ROSINTL182_00339)
